# Dmap1 (DNA methyltransferase 1-associated protein 1)

Organism: Mus musculus
Source: TRRUST v2
Content: regulatory links found by sentence-based text mining and checked by hand

Targets, direction not stated (1):
- Bmi1 (Bmi1 proto-oncogene, polycomb ring finger): PMID 17214966
